Metabolic flux profiling of MDCK cells during growth and canine adenovirus vector production.
Metabolic flux profiling of MDCK cells during growth and canine adenovirus vector production. Nuno Carinhas, et al. Sci Rep. 2016;6:23529. PMC4804208, Figure 6

(A) Schematic representation of metabolic flux distributions in selected reactions. Inside each pair of growth/infected panels, arrow thickness represents the relative net (full) and exchange (dashed) fluxes between conditions. Absolute values are shown in units of nmol/106 cells/h. Percentage values represent the proportion of pentose-phosphates that are cycle back to glycolysis. (B) Estimated fluxes and associated 95% confidence lower and upper bounds of the shown reactions. ACL, ATP-citrate lyase; AKGDH, alphaketoglutarate dehydrogenase; AT, alanine aminotransferase; IDH, isocitrate dehydrogenase (lumps aconitase activity); IDHe, IDH exchange flux; GDH, glutamate dehydrogenase; LDH, lactate dehydrogenase; MDH, malate dehydrogenase; ME, malic enzyme; PC, pyruvate carboxylase; PDH, pyruvate dehydrogenase; PK, pyruvate kinase; PPPox, pentose-phosphate pathway, oxidative branch; PT, pyruvate transport flux; PTe, PT exchange flux.

Possible Homo sapiens genes, matched automatically to the figure's text: PC, MAL, CIT
